Pathway figure: Exploring the therapeutic potential of mitochondrial uncouplers in cancer
Paper: Exploring the therapeutic potential of mitochondrial uncouplers in cancer. Riya Shrestha, et al. Mol Metab. 2021 Sep;51:101222. PMC8129951, F1
Automatic matches of the figure's words to Homo sapiens gene names (unchecked): BRCA2, FANCD2, PSEN1, ATP8A2, WDTC1

Caption: Mitochondrial uncouplers increase mitochondrial respiration. Mitochondrial uncouplers mediate proton (H+) transport into the mitochondrial matrix via a pathway independent of ATP synthase [,]. Uncouplers bind to protons in the intermembrane space proceeding to cross the inner mitochondrial membrane (IMM). Mitochondrial protonophore uncouplers are typically lipophilic weak acids that can penetrate membranes []. Once an uncoupler has crossed the IMM, it is deprotonated and cycles out of the mitochondrial matrix, where it becomes protonated again to continue the uncoupling cycle. This figure was created with BioRender.com and adapted from Demine et al. [].
